MNXR191913: reaction in the MetaNetX namespace

Reaction: D-sorbitol 6-phosphate (MNXM1104463) + H(+) (MNXM1) + NADP(+) (MNXM5) = L-sorbose 1-phosphate (MNXM722989) + NADPH (MNXM738702)
Mass and charge balanced.
EC numbers: 1.1.1.-

The same reaction in each source database:
- KEGG R03234: Sorbitol 6-phosphate + NADP+ <=> Sorbose 1-phosphate + NADPH + H+
